Automatic matches of the figure's words to Homo sapiens gene names (unchecked): BRAF, PDK1, TAM, APC

Caption: Potential mechanisms of synergy between small molecules and immune checkpoint inhibition in melanoma. Colored dots represent small molecule drugs. Intracellular ablation of Braf proto-oncogene/mitogen-activated protein kinase kinase (BRAF/MEK) in the mitogen activated protein kinase (MAPK) pathway (1), of oncogenic drivers such as those involved in the phosphoinositide-3-kinase/protein kinase B (PI3K/AKT) pathway or of other tyrosine kinases (2) induce apoptosis, resulting in increased presentation of neoantigens at the cell surface to primed and activated T-cells in the tumor microenvironment (TME). Extrinsic to the tumor cell, anti-angiogenic drugs (3) may impair nutrient delivery to tumor cells, resulting in tumor cell death and immune clearance. In the immune axis, immunomodulator drugs (4) may impair immunosuppressive cell types such as cancer associated fibroblasts (CAF), tumor associated macrophages (TAM), and myeloid derived suppressor cells (MDSC), including the cytokines they secrete which hinder cytotoxic T-cell function. Epigenetic modulator drugs may have bi-fold effects (5), exposing epigenetically silenced pathways (methylated, Me, or acetylated, Ac) within tumor cells, or alternatively activating pathways within immune effector cells including but not limited to immune checkpoints. APC (antigen presenting cell); MHC(major histocompatibility complex); RAS-GTP (Ras proto-oncogene guanosine triphosphate); ERK (extracellular signal-regulated kinases); PDK1 (phosphoinositide dependent kinase 1); TCR (T-cell receptor); PD-1 (programmed cell death protein-1); PD-L1 (programmed death-ligand 1); CTLA-4 (cytotoxic T-lymphocyte antigen 4).
Paper: Thinking Small: Small Molecules as Potential Synergistic Adjuncts to Checkpoint Inhibition in Melanoma. Alexander C. Chacon, et al. Int J Mol Sci. 2021 Mar;22(6):3228. PMC8005112, F2
Pathway figure: Mechanisms of synergy between small molecules and immune checkpoint inhibition in melanoma
